A KEGG ortholog group

[Functional classification]
- KEGG Orthology (KO) > Not Included in Pathway or Brite > Unclassified: metabolism > Amino acid metabolism

The ortholog described above: CysZ protein
KEGG ortholog K06203
Symbol: cysZ

[Genes in model organisms]
- Escherichia coli K-12 MG1655: cysZ
- Pseudomonas aeruginosa PAO1: PA0846

[Cross-references]
- COG: COG2981

[References]
- Zhang L et al. The Escherichia coli CysZ is a pH dependent sulfate transporter that can be inhibited by sulfite. Biochim Biophys Acta 1838:1809-16 (2014) doi:10.1016/j.bbamem.2014.03.003
